MED21 (mediator complex subunit 21)
Signalling relations curated in SPIKE. Organism: Homo sapiens.

- Interacts with: THRA (IP) [PMID 16189514]; CDK19 (Y2H) [PMID 17145710]; ESR2 [PMID 11867769]; MED14 (Y2H) [PMID 17145710]; HNF4A [PMID 12101254]; MED10 (Y2H) [PMID 17145710]; MED26 (Y2H) [PMID 17145710]; MED19 (Y2H) [PMID 17145710]; MED29 (Y2H) [PMID 17145710]; MED9 (Y2H) [PMID 17145710]